Coumermic acid
KEGG compound C12479

Properties
* Formula: C27H21N3O10
* Exact mass: 547.1227
* Mol weight: 547.47

Reactions
* Coumermic acid + 2 dTDP-5-dimethyl-L-lyxose + 2 S-Adenosyl-L-methionine <=> Coumermycin D + 2 dTDP + 2 S-Adenosyl-L-homocysteine (R06767)
* 5-[[(4,7-Dihydroxy-2-oxo-2H-1-benzopyran-3-yl)amino]carbonyl]-4-methyl-1H-pyrrole-3-carboxylate + 3-Amino-4,7-dihydroxycoumarin + ATP + 2 S-Adenosyl-L-methionine <=> Coumermic acid + AMP + Diphosphate + 2 S-Adenosyl-L-homocysteine (R06778)

Pathways
* Novobiocin biosynthesis (map00401)
* Biosynthesis of secondary metabolites (map01110)

Cross-references
* PubChem: 582869
* ChEBI: 31433
* J-GLOBAL: J2.783.704B
